A KEGG ortholog group

## Reactions catalysed
- 2 Reduced adrenal ferredoxin + NADP+ + H+ <=> 2 Oxidized adrenal ferredoxin + NADPH (R10159)

## Functional classification
- KEGG Orthology (KO) > Not Included in Pathway or Brite > Unclassified: metabolism > Enzymes with EC numbers
- Enzymes > 1. Oxidoreductases > 1.18  Acting on iron-sulfur proteins as donors > 1.18.1  With NAD+ or NADP+ as acceptor > 1.18.1.2  ferredoxin---NADP+ reductase
- Enzymes > 1. Oxidoreductases > 1.19  Acting on reduced flavodoxin as donor > 1.19.1  With NAD+ or NADP+ as acceptor > 1.19.1.1  flavodoxin---NADP+ reductase

The ortholog described above: ferredoxin/flavodoxin---NADP+ reductase
KEGG ortholog K00528
Symbol: fpr
EC: 1.18.1.2, 1.19.1.1

## Genes in model organisms
- Escherichia coli K-12 MG1655: fpr
- Mycobacterium tuberculosis H37Rv: fprB, fprA
- Pseudomonas aeruginosa PAO1: fpr, PA4615

## Cross-references
- COG: COG1018
- GO: 0004324

## References
- Bianchi V et al. Escherichia coli ferredoxin NADP+ reductase: activation of E. coli anaerobic ribonucleotide reduction, cloning of the gene (fpr), and overexpression of the protein. J Bacteriol 175:1590-5 (1993) PMID:8449868
- Wan JT and Jarrett JT. Electron acceptor specificity of ferredoxin (flavodoxin):NADP+ oxidoreductase from Escherichia coli. Arch Biochem Biophys 406:116-26 (2002) doi:10.1016/S0003-9861(02)00421-6
